DISC1FP1 (Homo sapiens): relations recorded in Comparative Toxicogenomics Database

DISC1FP1 is affected by Aflatoxin B2 alpha [PMID 30157460]; S-(1,2-dichlorovinyl)-L-cysteine [PMID 35811015]; benzo[e]pyrene [PMID 30157460]; lipopolysaccharide [PMID 35811015]; methapyrilene [PMID 30157460].